BioModels BIOMD0000000052: Brands2002 - Monosaccharide-casein systems

Organism: cellular organisms
Publication: PMID 12405768
Annotated as: GO:0046364, GO:0048029

Brands2002 - Monosaccharide-casein systems
A kinetic model of the Maillard reaction occurring in heated monosaccharide-casein system.
This model is described in the article:
Kinetic modeling of reactions in heated monosaccharide-casein systems.
Brands CM, van Boekel MA
Journal of Agricultural and Food Chemistry. 2002, 50(23):6725-6739
Abstract:
In the present study, a kinetic model of the Maillard reaction occurring in heated monosaccharide-casein systems was proposed. Its parameters, the reaction rate constants, were estimated via multiresponse modeling. The determinant criterion was used as the statistical fit criterion instead of the familiar least squares to avoid statistical problems. The kinetic model was extensively tested by varying the reaction conditions. Different sugars (glucose, fructose, galactose, and tagatose) were studied regarding their effect on the reaction kinetics. This study has shown the power of multiresponse modeling for the unraveling of complicated reaction routes as occur in the Maillard reaction. The iterative process of proposing a model, confronting it with experiments, and criticizing the model was passed through four times to arrive at a model that was largely consistent with all results obtained. A striking difference was found between aldose and ketose sugars as suggested by the modeling results: not the ketoses themselves but only their reaction products were found to be reactive in the Maillard reaction.


Species
- Glu: initial 160; CHEBI:17234; KEGG C00293
- Fru: initial 0; CHEBI:28757; KEGG C01496
- Formic_acid: initial 0; CHEBI:30751; KEGG C00058
- Triose: initial 0
- Acetic_acid: initial 0; CHEBI:15366; KEGG C00033
- Cn: initial 0
- Amadori: initial 0
- AMP: initial 0
- C5: initial 0
- lys_R: initial 15; CHEBI:32568
- Melanoidin: initial 0

Reactions
1. _J1: Glu => Fru
   rate = K1 * Glu
   with K1 = 0.01
2. _J2: Fru => Glu
   rate = K2 * Fru
   with K2 = 0.00509
3. _J3: Glu => C5 + Formic_acid
   rate = K3 * Glu
   with K3 = 0.00047
4. _J4: Fru => C5 + Formic_acid
   rate = K4 * Fru
   with K4 = 0.0011
5. _J5: Fru => 2 Triose
   rate = K5 * Fru
   with K5 = 0.00712
6. _J6: Triose => Cn + Acetic_acid
   rate = K6 * Triose
   with K6 = 0.00439
7. _J7: lys_R + Glu => Amadori
   rate = K7 * Glu * lys_R
   with K7 = 0.00018
8. _J8: Amadori => Acetic_acid + lys_R
   rate = K8 * Amadori
   with K8 = 0.11134
9. _J9: Amadori => AMP
   rate = K9 * Amadori
   with K9 = 0.14359
10. _J10: lys_R + Fru => AMP
   rate = K10 * Fru * lys_R
   with K10 = 0.00015
11. _J11: AMP => Melanoidin
   rate = K11 * AMP
   with K11 = 0.12514